Variation of metabolic fluxes during metamorphic climax
Remarkable metabolic reorganization and altered metabolic requirements in frog metamorphic climax. Wei Zhu, et al. Front Zool. 2020;17:30. PMC7542913, F7

Variation of metabolic fluxes during metamorphic climax. Items and arrows with blue, red, and cyan colors mean downregulated/decreased, upregulated/increased, and unchanged, respectively. The thickness of arrows is uniform, and it does not indicate the level of metabolic flux. Arrows in dashed lines indicates deduced adjustment on this metabolic pathway
